Organism: Homo sapiens
Source: CollecTRI2
Regulator class: DNA-binding transcription factor
Content: signed links from curated resources and from text mining of abstracts (ExTRI2); counts in brackets are statements of an increase or a decrease

Activated targets (7):
- SNAI1 (snail family transcriptional repressor 1): ExTRI2; PMID 30175866
- SNAI2 (snail family transcriptional repressor 2): ExTRI2; PMID 30175866
- CCNA2 (cyclin A2): ExTRI2; PMID 30175866
- MMP7 (matrix metallopeptidase 7): ExTRI2; PMID 30175866
- CCNB1 (cyclin B1): ExTRI2; PMID 30175866
- HDAC7 (histone deacetylase 7): ExTRI2 (6 up, 0 down); PMID 30691485, 31930344, 31941535
- ERCC1 (ERCC excision repair 1, endonuclease non-catalytic subunit): ExTRI2 (4 up, 0 down); PMID 30401956, 31930344

Repressed targets (3):
- CDH1 (cadherin 1): ExTRI2; PMID 30175866
- LTBP4 (latent transforming growth factor beta binding protein 4): ExTRI2 (1 up, 1 down); PMID 31930344, 34332402
- ZNF383 (zinc finger protein 383): ExTRI2; PMID 31930344

Regulator: ZNF326 (zinc finger protein 326)
